A biochemical reaction

Equation:
Cellobiose + Orthophosphate <=> D-Glucose 1-phosphate + D-Glucose

Compounds:
  Orthophosphate (C00009, H3PO4)
  D-Glucose (C00031, C6H12O6)
  D-Glucose 1-phosphate (C00103, C6H13O9P)

The reaction described above: cellobiose:phosphate alpha-D-glucosyltransferase
KEGG reaction R06056

Enzymes:
  cellobiose phosphorylase (EC 2.4.1.20)

Comment:
  Same as: R00952
